# CASP10
Organism: Mus musculus

Ligands in cell-cell communication lists:
- Cflar (CASP8 and FADD-like apoptosis regulator): listed by Ding 2016